FAM53A: innate immunity interactions
Curated in InnateDB. Organism: Homo sapiens.

APP physically associates with FAM53A (physical association). protein array, PMID 21832049